SCF(TIR1) ubiquitin ligase complex, variant CUL2-RBX1B-ASK16
Organism: Arabidopsis thaliana
Complex Portal accession: CPX-1593
Also called: CRL1 complex; Cullin-RING Ligase 1 complex; Cullin-RING ubiquitin Ligase 1 complex; Cullin-Really Interesting New Gene E3 Ligase 1; Cullin-RING E3 ubiquitin ligase 1; SCF-TIR1 ubiquitin-ligase complex
Assembly: Heterotetramer

SCF-TIR1 is a member of the SCF (Skp1-Cullin-F-box) E3 ubiquitin ligase family, which catalyse the last step of ubiquitination cascade, promoting transfer of ubiquitin from an E2 enzyme to form a covalent bond with a substrate lysine. It perceives auxin signal and degrades Aux/IAA transcription repressors.

Properties: CUL2 is elongated and functions as a scaffold in the complex. ASK16 binds to the N-terminal region of CUL2 and acts as an adapter recruiting the F-box protein TIR1 which binds to indole-3-acetic acid (IAA) and the substrate, Aux/IAA transcription repressors. RBX1B binds to the C-terminal cullin-homology domain of CUL2 and recruits E2 enzyme. The leucine-rich repeat domain of TIR1 contains an inositol hexakisphosphate co-factor and recognizes auxin and the Aux/IAA polypeptide substrate through a single surface pocket. Anchored to the base of the TIR1 pocket, auxin binds to a partially promiscuous site. Docked on top of auxin, the Aux/IAA substrate peptide occupies the rest of the TIR1 pocket and completely encloses the hormone-binding site. By filling in a hydrophobic cavity at the protein interface, auxin enhances the TIR1-substrate interactions by acting as a molecular glue.

Gene Ontology: response to auxin (GO:0009733); SCF ubiquitin ligase complex (GO:0019005); auxin-activated signaling pathway (GO:0009734)

Components:
myo-inositol hexakisphosphate (CHEBI:17401), 1 copy
zinc(2+) (CHEBI:29105), 3 copies
ASK16 (SKP1-like protein 16, UniProt O81055), 1 copy
TIR1 (Protein TRANSPORT INHIBITOR RESPONSE 1, UniProt Q570C0), 1 copy
RBX1B (RING-box protein 1b, UniProt Q9M2B0), 1 copy
CUL2 (Cullin-2, UniProt Q9SRZ0), 1 copy

Ligands: indole-3-acetic acid (IAA) (CHEBI:16411)
EC: 2.3.2.27
Evidence: biological system reconstruction evidence based on inference from background scientific knowledge used in manual assertion (ECO:0005547)
References: PMID 21554755, PMID 17410169